Ortholog: tricarballylate dehydrogenase
KEGG ortholog K13796
Symbol: cobZ, tcuA

## Functional classification
* KEGG Orthology (KO) > Not Included in Pathway or Brite > Unclassified: metabolism > Energy metabolism

## Cross-references
* COG: COG1053

## References
* Lewis JA et al. The Tricarballylate utilization (tcuRABC) genes of Salmonella enterica serovar Typhimurium LT2. J Bacteriol 186:1629-37 (2004) doi:10.1128/JB.186.6.1629-1637.2004
* Lewis JA and Escalante-Semerena JC. The FAD-dependent tricarballylate dehydrogenase (TcuA) enzyme of Salmonella enterica converts tricarballylate into cis-aconitate. J Bacteriol 188:5479-86 (2006) doi:10.1128/JB.00514-06
